1-deoxy-D-xylulose 5-phosphate biosynthesis in Chlorobaculum tepidum (strain ATCC 49652 / DSM 12025 / NBRC 103806 / TLS) (Chlorobium tepidum)

Class: Metabolic intermediate biosynthesis

Sub-pathway: 1-deoxy-D-xylulose 5-phosphate from D-glyceraldehyde 3-phosphate and pyruvate
Step 1 of 1: 1-deoxy-D-xylulose-5-phosphate synthase, gene dxs (CT0337), UniProt Q8KFI9, EC 2.2.1.7
  D-glyceraldehyde 3-phosphate + pyruvate + H(+) = 1-deoxy-D-xylulose 5-phosphate + CO2 [RHEA:12605]
  Cofactors: Mg(2+), thiamine diphosphate
  Function: Catalyzes the acyloin condensation reaction between C atoms 2 and 3 of pyruvate and glyceraldehyde 3-phosphate to yield 1-deoxy-D-xylulose-5-phosphate (DXP).
  Evidence for the pathway: by sequence model
